A drug group

The drug group described above: Monensin
KEGG drug group DG01221

Members
D05068  Monensin (USP)
D05069  Monensin sodium (USP)
D08228  Monensin (INN)
